The Transmembrane Apical Trachael Tube Apnoia (Apn) Family (TC 9.B.326)
============================================================

Transporter Classification Database family. Class 9: Incompletely Characterized Transport Systems; subclass 9.B: Putative transport proteins. 5 transport systems.

9.B.326.1.1  Apnoia, Apn of 137 aas and 4 TMSs. See family description for properties and function.
Example: Apn of Drosophila melanogaster
Protein: apn (Q9VFX3) - Protein apnoia - Drosophila melanogaster (Fruit fly) - 4 TMS

9.B.326.1.2  Uncharacterized protein of 188 aas and 3 - 4 TMSs in a 1 (N-terminal) TMS + 2 or 3 TMSs, closely packed together.
Example: UP of Dinoponera quadriceps
Protein: XP_014472141 - XP_014472141.1 PREDICTED: uncharacterized protein LOC106743120 - Dinoponera quadriceps - 2 TMS

9.B.326.1.3  Uncharacterized protein of 199 aas and 3 TMSs in a 1 + 2 TMS arrangement.
Example: UP of Onthophagus taurus
Protein: XP_022909853.1 - uncharacterized protein LOC111420983 - Onthophagus taurus - 3 TMS

9.B.326.1.4  Uncharacterized protein of 374 aas and 3 or 4 TMSs in a 1 + 1 + 2 TMS arrangement.
Example: UP of Bactrocera dorsalis (oriental fruit fly)
Protein: XP_011212807 - XP_011212807.1 PREDICTED: uncharacterized protein LOC105232716 - Bactrocera dorsalis - 3 TMS

9.B.326.1.5  Uncharacterized protein of 331 aas and 3 TMSs in a 1 + 2 TMS arrangement.
Example: UP of Drosophila melanogaster
Protein: AAM11203 - AAM11203.1 RE10324p - Drosophila melanogaster - 3 TMS